MNXR157550: GDP mannose 6 dehydrogenase

Reaction: GDP D mannuronate (MNXM1093020) + 2 NADH (MNXM10) = GDP-alpha-D-mannose (MNXM1104188) + 2 NAD(+) (MNXM8) + H2O (WATER)
Not balanced or not checked.
Compounds:
- GDP D mannuronate (MNXM1093020; biggM:gdpmanur)
- NADH (MNXM10; chebi:57945), C21H27N7O14P2, charge -2, SMILES NC(=O)C1=CN([C@@H]2O[C@H](COP(=O)([O-])OP(=O)([O-])OC[C@H]3O[C@@H](N4C=NC5=C4N=CN=C5N)[C@H](O)[C@@H]3O)[C@@H](O)[C@H]2O)C=CC1
- GDP-alpha-D-mannose (MNXM1104188; chebi:57527), C16H23N5O16P2, charge -2, SMILES NC1=NC2=C(N=CN2[C@@H]2O[C@H](COP(=O)([O-])OP(=O)([O-])O[C@H]3O[C@H](CO)[C@@H](O)[C@H](O)[C@@H]3O)[C@@H](O)[C@H]2O)C(=O)N1
- NAD(+) (MNXM8; chebi:57540), C21H26N7O14P2, charge -1, SMILES NC(=O)C1=CC=C[N+]([C@@H]2O[C@H](COP(=O)([O-])OP(=O)([O-])OC[C@H]3O[C@@H](N4C=NC5=C4N=CN=C5N)[C@H](O)[C@@H]3O)[C@@H](O)[C@H]2O)=C1
- H2O (WATER; mnx:WATER), H2O, charge 0, SMILES [H]O[H]

The same reaction in each source database:
- BiGG GDPMANNDH (GDP mannose 6 dehydrogenase): 3 H+ + 2 Nicotinamide adenine dinucleotide - reduced + GDP D mannuronate = GDP-D-mannose + H2O H2O + 2 Nicotinamide adenine dinucleotide
